(S)-2,3-epoxysqualene mutase (cyclizing, isomultiflorenol-forming)
KEGG reaction R09711

[Equation]
(S)-2,3-Epoxysqualene <=> Isomultiflorenol

[Compounds]
- (S)-2,3-Epoxysqualene (C01054, C30H50O)
- Isomultiflorenol (C19801, C30H50O)

[Substrate-product pairs]
- (S)-2,3-Epoxysqualene / Isomultiflorenol (RC02620)

[Pathways]
- Sesquiterpenoid and triterpenoid biosynthesis (map00909)

[Enzymes]
- isomultiflorenol synthase (EC 5.4.99.36)

[Orthologs]
- isomultiflorenol synthase (IMS1, K15820)

[Cross-references]
- RHEA: 30454
